Automatic matches of the figure's words to Homo sapiens gene names (unchecked): TLR4, NFKB1, RELA, SYT1, GORASP1, WNK1, BAD, MAPK8, MAPK9, MAPK10, PARP1, COL11A2, PARP2, PARP3, PARP4, PARP6, PARP8, PARP9, PARP10, PARP11, PARP12, PARP14, PARP15, PARP16, TNKS, TNKS2, TIPARP, TNF, IL6

Caption: Proposed anti-tumor mechanisms of tilianin on FaDu cells via TLR4 and p65. Tilianin activates the TLR4/p65 signaling pathway and the intrinsic apoptotic pathway by acting on TLR4 and p65 to achieve anti-tumor effects.
Paper: Tilianin Extracted From Dracocephalum moldavica L. Induces Intrinsic Apoptosis and Drives Inflammatory Microenvironment Response on Pharyngeal Squamous Carcinoma Cells via Regulating TLR4 Signaling Pathways. Hailun Jiang, et al. Front Pharmacol. 2020;11:205. PMC7064631, F7
Pathway figure: Proposed anti-tumor mechanisms of tilianin on FaDu cells via TLR4 and p65
